procollagen galactosyltransferase
Rhea reaction RHEA:12637

Enzyme classification: EC 2.4.1.50, procollagen galactosyltransferase
Equation: (5R)-5-hydroxy-L-lysyl-[collagen] + UDP-alpha-D-galactose = (5R)-5-O-(beta-D-galactosyl)-5-hydroxy-L-lysyl-[collagen] + UDP + H(+)
Left side:
- (5R)-5-hydroxy-L-lysyl-[collagen]: GENERIC:12752; reactive part (5R)-5-hydroxy-L-lysine residue (CHEBI:133442)
- UDP-alpha-D-galactose [UDP-α-D-galactose(2−)]: CHEBI:66914; formula C15H22N2O17P2, charge -2; SMILES O=c1ccn([C@@H]2O[C@H](COP(=O)([O-])OP(=O)([O-])O[C@H]3O[C@H](CO)[C@H](O)[C@H](O)[C@H]3O)[C@@H](O)[C@H]2O)c(=O)[nH]1
Right side:
- (5R)-5-O-(beta-D-galactosyl)-5-hydroxy-L-lysyl-[collagen]: GENERIC:12753; reactive part (5R)-5-O-(beta-D-galactosyl)-5-hydroxy-L-lysine residue (CHEBI:133443)
- UDP [UDP(3−)]: CHEBI:58223; formula C9H11N2O12P2, charge -3; SMILES O=c1ccn([C@@H]2O[C@H](COP(=O)([O-])OP(=O)([O-])[O-])[C@@H](O)[C@H]2O)c(=O)[nH]1
- H(+) [hydron]: CHEBI:15378; formula H, charge 1; SMILES [H+]
Reaction SMILES (left to right): *N[C@@H](CC[C@@H](O)C[NH3+])C(*)=O.O=C1C=CN([C@@H]2O[C@H](COP(=O)([O-])OP(=O)([O-])O[C@H]3O[C@H](CO)[C@H](O)[C@H](O)[C@H]3O)[C@@H](O)[C@H]2O)C(=O)N1>>*N[C@@H](CC[C@H](C[NH3+])O[C@@H]1O[C@H](CO)[C@H](O)[C@H](O)[C@H]1O)C(*)=O.O=C1C=CN([C@@H]2O[C@H](COP(=O)([O-])OP(=O)([O-])[O-])[C@@H](O)[C@H]2O)C(=O)N1.[H+]
Status: approved, chemically balanced.
Gene Ontology function: GO:0050211 procollagen galactosyltransferase activity
Cross-references: MetaCyc PROCOLLAGEN-GALACTOSYLTRANSFERASE-RXN; KEGG R03380

Enzymes curated in Swiss-Prot (13 proteins, 8 organisms):
- Homo sapiens (Human): PLOD3, Multifunctional procollagen lysine hydroxylase and glycosyltransferase LH3 (O60568; experimental; PMID:12475640, PMID:18298658, PMID:18834968, PMID:30089812); COLGALT2, Procollagen galactosyltransferase 2 (Q8IYK4; experimental; PMID:19075007); COLGALT1, Procollagen galactosyltransferase 1 (Q8NBJ5; experimental; PMID:19075007)
- Bos taurus (Bovine): COLGALT1, Procollagen galactosyltransferase 1 (A5PK45; by similarity)
- Caenorhabditis elegans: let-268, Multifunctional procollagen lysine hydroxylase and glycosyltransferase (Q20679; by similarity)
- Danio rerio (Zebrafish) (Brachydanio rerio): colgalt1, Procollagen galactosyltransferase 1 (A5PMF6; by similarity)
- Mus musculus (Mouse): Colgalt2, Procollagen galactosyltransferase 2 (Q6NVG7; by similarity); Colgalt1, Procollagen galactosyltransferase 1 (Q8K297; by similarity); Plod3, Multifunctional procollagen lysine hydroxylase and glycosyltransferase LH3 (Q9R0E1; by similarity)
- Pongo abelii (Sumatran orangutan) (Pongo pygmaeus abelii): PLOD3, Multifunctional procollagen lysine hydroxylase and glycosyltransferase LH3 (Q5R6K5; by similarity)
- Rattus norvegicus (Rat): Plod3, Multifunctional procollagen lysine hydroxylase and glycosyltransferase LH3 (Q5U367; by similarity)
- Xenopus laevis (African clawed frog): colgalt1-a, Procollagen galactosyltransferase 1-A (A0JPH3; by similarity); colgalt1-b, Procollagen galactosyltransferase 1-B (Q5U483; by similarity)

Literature: PMID:19075007, PMID:5722225
